Organism: Homo sapiens
Source: UniProt location, location

Members (31):
- ADCY8, ADRA1A, ADRA1B, ASAH2, CAV1, CAV2, CAV3, CAVIN1, CAVIN2, CAVIN3, CAVIN4, CLN3, EFNA5, EHD2, ENTPD1, FLOT1, FLOT2, FXYD1, GASK1A, HTR2A, LIPE, MAPK1, MAPK3, NEU3, NOS3, PACSIN2, PLPP1, PLVAP, POPDC1, SCARB1, SPRED1

Category: Caveola